Relations of Homo sapiens RPE in Recon X, through Pathway Commons
The pairs below are inferred automatically from reactions and complexes. Any citations are for those, not for the pair itself.

RPE catalyses a step that follows the step catalysed by CYP51A1 [PMID 4382012, 7419607, 13575411, 16756494]; GFUS [PMID 4382012, 7419607, 13575411, 16756494]; PGD [PMID 2581946, 3858849, 3932573, 3994686, 4382012, 7396409 and 4 more]; RBKS [PMID 4382012, 13575411, 15234337]; RPIA [PMID 4382012, 13575411]; TKT [PMID 4382012, 13575411]; TKTL2 [PMID 4382012, 13575411]; XYLB [PMID 4382012, 13575411].
RPE catalyses a step that precedes the step catalysed by CYP51A1 [PMID 4382012, 7419607, 13575411, 16756494]; GFUS [PMID 4382012, 7419607, 13575411, 16756494]; RPIA [PMID 4382012, 13575411]; TKT [PMID 2581946, 4382012, 7396409, 8419340, 9357955, 13575411 and 1 more]; TKTL2 [PMID 4382012, 13575411, 20923965].
RPE controls consumption of D-xylulose 5-phosphate(2-) [PMID 4382012, 13575411]; alpha-D-ribofuranose 5-phosphate [PMID 4382012, 13575411].
RPE controls production of D-xylulose 5-phosphate(2-) [PMID 2581946, 4382012, 7396409, 13575411, 20923965]; alpha-D-ribofuranose 5-phosphate [PMID 4382012, 13575411].